iAT_PLT_636: Tryptophan metabolism
Organism: Homo sapiens
14 reactions and 19 genes.

1. L-Tryptophan,tetrahydrobiopterin:oxygen oxidoreductase (5-hydroxylating)
   O2 + Tetrahydrobiopterin + L-Tryptophan => 5-Hydroxy-L-tryptophan + Tetrahydrobiopterin-4a-carbinolamine  (cytosol)
   Genes: TPH2 or TPH1
   MetaNetX MNXR138886

2. 5-Hydroxy-L-tryptophan decarboxy-lyase, EC 4.1.1.28
   5-Hydroxy-L-tryptophan + H+ => CO2 + Serotonin  (cytosol)
   Genes: DDC
   MetaNetX MNXR95078

3. 5-Hydroxytryptamine:oxygen oxidoreductase(deaminating)(flavin-containing), EC 1.4.3.4, 1.4.3.22, 1.4.3.21
   H2O + O2 + Serotonin => 5-Hydroxyindoleacetaldehyde + Hydrogen peroxide + Ammonium  (cytosol)
   Genes: MAOA or MAOB
   KEGG R02908; MetaNetX MNXR95082

4. 5-Hydroxyindoleacetaldehyde:NAD+ oxidoreductase, EC 1.2.1.3
   5-Hydroxyindoleacetaldehyde + H2O + NAD+ => 5-Hydroxyindoleacetate + 2 H+ + NADH  (cytosol)
   Genes: ALDH3A2 or ALDH1A1 or ALDH9A1
   MetaNetX MNXR95081

5. S-Adenosyl-L-methionine:N-acetylserotonin O-methyltransferase, EC 2.1.1.4
   5-Hydroxyindoleacetate + S-Adenosyl-L-methionine => 5-Methoxyindoleacetate + S-Adenosyl-L-homocysteine + H+  (cytosol)
   Genes: ASMT
   MetaNetX MNXR95417

6. Glutaryl-CoA dehydrogenase (mitochondria), EC 1.3.8.6, 1.3.99.7
   FAD + Glutaryl-CoA mitochondria + H+ => Crotonoyl-CoA + CO2 + FADH2  (mitochondria)
   Genes: GCDH
   Rhea 30847, 13389; KEGG R02487; MetaNetX MNXR100293

7. 3-Hydroxybutanoyl-CoA hydro-lyase, mitochondria, EC 4.2.1.150, 4.2.1.17, 4.2.1.55
   (S)-3-Hydroxybutanoyl-CoA <=> Crotonoyl-CoA + H2O  (mitochondria)
   Genes: HADHB and ECHS1 and AUH and HADHA
   Rhea 26559, 26558; KEGG R03026; MetaNetX MNXR97883

8. Acetyl CoA C acetyltransferase  mitochondrial, EC 2.3.1.9
   2 Acetyl-CoA <=> Acetoacetyl-CoA + CoA  (mitochondria)
   Genes: HADHB and HADHA and ACAT1
   Rhea 21038, 21037; KEGG R00238; MetaNetX MNXR95194

9. 3-Hydroxybutanoyl-CoA:NAD+ oxidoreductase, mitochondria, EC 1.1.1.35
   Acetoacetyl-CoA + H+ + NADH <=> (S)-3-Hydroxybutanoyl-CoA + NAD+  (mitochondria)
   Genes: HADHB and HADH and HSD17B10 and HADHA
   Rhea 30801, 30802; KEGG R01975; MetaNetX MNXR100541

10. Acetyl-CoA C-acetyltransferase, EC 2.3.1.9
   2 Acetyl-CoA <=> Acetoacetyl-CoA + CoA  (cytosol)
   Genes: ACAT2
   Rhea 21038, 21037; KEGG R00238; MetaNetX MNXR95194

11. 2-oxoadipate shuttle (cytosol/mitochondria)
   2 Oxoadipate [cytosol] + 2-Oxoglutarate [mitochondria] <=> 2 Oxoadipate [mitochondria] + 2-Oxoglutarate [cytosol]
   Genes: SLC25A21
   MetaNetX MNXR94819

12. L-Tryptophan decarboxy-lyase, EC 4.1.1.28
   H+ + L-Tryptophan => CO2 + Tryptamine cytosol  (cytosol)
   Genes: DDC
   Rhea 30342, 30339; KEGG R00685; MetaNetX MNXR101250

13. Tryptamine:oxygen oxidoreductase(deaminating)(flavin-containing), EC 1.4.3.4, 1.4.3.22, 1.4.3.6, 1.4.3.21, 1.5.3.17, 1.4.3.5
   H2O + O2 + Tryptamine cytosol => Hydrogen peroxide + Indole 3 acetaldehyde + Ammonium  (cytosol)
   Genes: MAOA or MAOB
   KEGG R02173; MetaNetX MNXR104952

14. Aldehyde dehydrogenase (indole-3-acetaldehyde, NAD), EC 1.2.1.3
   H2O + Indole 3 acetaldehyde + NAD+ => 2 H+ + Indole 3 acetate + NADH  (cytosol)
   Genes: ALDH1A1 or ALDH3A2 or ALDH9A1
   Rhea 30868, 30869; KEGG R02678; MetaNetX MNXR95744

Genes: MAOA, MAOB, TPH2, TPH1, HADHB, ECHS1, AUH, HADHA, ALDH1A1, ALDH3A2, ALDH9A1, GCDH, DDC, ASMT, ACAT1, ACAT2, SLC25A21, HADH, HSD17B10